A KEGG ortholog group

[Functional classification]
KEGG Orthology (KO) > Not Included in Pathway or Brite > Unclassified: metabolism > Enzymes with EC numbers
Enzymes > 3. Hydrolases > 3.2  Glycosylases > 3.2.1  Glycosidases, i.e. enzymes that hydrolyse O- and S-glycosyl compounds > 3.2.1.151  this ortholog

This ortholog is xyloglucan-specific endo-beta-1,4-glucanase.
KEGG ortholog K18576
Symbol: XEG
EC: 3.2.1.151

[Cross-references]
GO: 0033946
CAZy: GH12

[References]
Pauly M et al. A xyloglucan-specific endo-beta-1,4-glucanase from Aspergillus aculeatus: expression cloning in yeast, purification and characterization of the recombinant enzyme. Glycobiology 9:93-100 (1999) PMID:9884411
